Menaquinone biosynthesis in Bacillus cereus (strain ZK / E33L)

Class: Quinol/quinone metabolism

Member: 2-succinyl-5-enolpyruvyl-6-hydroxy-3-cyclohexene-1-carboxylate synthase, gene menD (BCE33L4610), UniProt Q632I2, EC 2.2.1.9
  isochorismate + 2-oxoglutarate + H(+) = 5-enolpyruvoyl-6-hydroxy-2-succinyl-cyclohex-3-ene-1-carboxylate + CO2 [RHEA:25593]
  Cofactors: Mg(2+), Mn(2+), thiamine diphosphate
  Evidence for the pathway: by sequence model
Member: 2-succinylbenzoate--CoA ligase, gene menE (BCE33L4607), UniProt Q632I5, EC 6.2.1.26
  2-succinylbenzoate + ATP + CoA = 2-succinylbenzoyl-CoA + AMP + diphosphate [RHEA:17009]
  Evidence for the pathway: by sequence model

Sub-pathway: menaquinol from 1,4-dihydroxy-2-naphthoate
Step 2 of 2: Demethylmenaquinone methyltransferase, gene menG (BCE33L1395), UniProt Q63DL9, EC 2.1.1.163
  a 2-demethylmenaquinol + S-adenosyl-L-methionine = a menaquinol + S-adenosyl-L-homocysteine + H(+) [RHEA:42640]
  Evidence for the pathway: by sequence model
